Organism: Xanthomonas oryzae pv. oryzae (strain MAFF 311018)

Sub-pathway: glycine from L-serine
Step 1 of 1: Serine hydroxymethyltransferase, gene glyA (XOO3639), UniProt Q2NZ83, EC 2.1.2.1
  (6R)-5,10-methylene-5,6,7,8-tetrahydrofolate + glycine + H2O = (6S)-5,6,7,8-tetrahydrofolate + L-serine [RHEA:15481]
  Cofactors: pyridoxal 5'-phosphate
  Location: Cytoplasm
  Function: Catalyzes the reversible interconversion of serine and glycine with tetrahydrofolate (THF) serving as the one-carbon carrier. This reaction serves as the major source of one-carbon groups required for the biosynthesis of purines, thymidylate, methionine, and other important biomolecules. Also exhibits THF-independent aldolase activity toward beta-hydroxyamino acids, producing glycine and aldehydes, via a retro-aldol mechanism.
  Evidence for the pathway: by sequence model

Pathway: glycine biosynthesis (amino-acid biosynthesis) in Xanthomonas oryzae pv. oryzae (strain MAFF 311018).
